Alpha-ribazole biosynthesis in Porphyromonas gingivalis (strain ATCC BAA-308 / W83)

Class: Nucleoside biosynthesis

Sub-pathway: alpha-ribazole from 5,6-dimethylbenzimidazole
Step 1 of 2: Nicotinate-nucleotide--dimethylbenzimidazole phosphoribosyltransferase, gene cobT (PG_0702), UniProt Q7MWC6, EC 2.4.2.21
  5,6-dimethylbenzimidazole + nicotinate beta-D-ribonucleotide = alpha-ribazole 5'-phosphate + nicotinate + H(+) [RHEA:11196]
  Evidence for the pathway: by sequence model
